# NPAS1 (neuronal PAS domain protein 1)

Organism: Homo sapiens
Source: CollecTRI
Content: signed transcription factor to target gene interactions collected from curated and text-mined resources

Repressed targets (4):
- EPO (erythropoietin): ExTRI, GEREDB (sign from the factor's usual mode); PMID 15635607
- ARNT2 (aryl hydrocarbon receptor nuclear translocator 2): GEREDB; PMID 16954219
- ARNT (aryl hydrocarbon receptor nuclear translocator): GEREDB; PMID 16954219
- TH (tyrosine hydroxylase): ExTRI, GEREDB, SIGNOR; PMID 17457889
